Equation: GDP-beta-L-gulose = GDP-beta-L-galactose
Left side:
- GDP-beta-L-gulose [GDP-β-L-gulose(2−)]: CHEBI:149550; formula C16H23N5O16P2, charge -2; SMILES Nc1nc2c(ncn2C2O[C@H](COP(=O)([O-])OP(=O)([O-])O[C@H]3O[C@@H](CO)[C@@H](O)[C@H](O)[C@@H]3O)[C@@H](O)[C@H]2O)c(=O)[nH]1
Right side:
- GDP-beta-L-galactose [GDP-β-L-galactose(2−)]: CHEBI:61454; formula C16H23N5O16P2, charge -2; SMILES Nc1nc2c(ncn2[C@@H]2O[C@H](COP(=O)([O-])OP(=O)([O-])O[C@H]3O[C@@H](CO)[C@@H](O)[C@@H](O)[C@@H]3O)[C@@H](O)[C@H]2O)c(=O)[nH]1
Reaction SMILES (left to right): NC1=NC2=C(N=CN2C2O[C@H](COP(=O)([O-])OP(=O)([O-])O[C@H]3O[C@@H](CO)[C@@H](O)[C@H](O)[C@@H]3O)[C@@H](O)[C@H]2O)C(=O)N1>>NC1=NC2=C(/N=C\N2[C@@H]2O[C@H](COP(=O)([O-])OP(=O)([O-])O[C@H]3O[C@@H](CO)[C@@H](O)[C@@H](O)[C@@H]3O)[C@@H](O)[C@H]2O)C(=O)N1
Status: approved, chemically balanced.

Enzymes curated in Swiss-Prot (4 proteins, 3 organisms):
- Arabidopsis thaliana (Mouse-ear cress): At5g28840 (Q93VR3; experimental; PMID:11752432, PMID:12954627)
- Oryza sativa subsp. japonica (Rice): GME-1 (A3C4S4; experimental; PMID:16413588); GME-2 (Q2R1V8; by similarity)
- Oryza sativa subsp. indica (Rice): OsI_032456 (A2Z7B3; by similarity)

Literature: PMID:16413588, PMID:16366586, PMID:11752432, PMID:7098948, PMID:443816

Enzyme classification: EC 5.1.3.18, GDP-mannose 3,5-epimerase
Gene Ontology function: GO:0047918 GDP-mannose 3,5-epimerase activity
Cross-references: KEGG R07673; MetaCyc RXN-7772
Rhea entry RHEA:63804.
